Possible Drosophila melanogaster genes, matched automatically to the figure's text: PGRP-LC, imd, hep, Mkk4, bsk

Caption: (A) Following Eiger binding to Wengen a signaling complex consisting of dTRAF2-dTAB2-dTAK1 is stabilized, which allows dTAK1 activation. Subsequently dTAK1 activates both Mkk4 and Hemipterous/Mkk7, which act non redundantly to activate Bsk/JNK. (B) Following Peptidoglycan recognition PGRP-LC recruits the scaffold protein IMD, which activates by a yet unknown mechanism the dTAB2-dTAK1 complex. dTAK1 subsequently activates directly the IKK complex and both Mkk4 and Hemipterous/Mkk7 which act non redundantly to activate Bsk/JNK.
Paper: A Non-Redundant Role for Drosophila Mkk4 and Hemipterous/Mkk7 in TAK1-Mediated Activation of JNK. Peter Geuking, et al. PLoS One. 2009;4(11):e7709. PMC2766050, F5
Pathway figure: A Non-Redundant Role for Drosophila Mkk4 and Hemipterous/Mkk7 in TAK1-Mediated Activation of JNK
